Reaction: Fe3+ + Heme + 6-Fluorotryptophan + Tryptophan 2,3-dioxygenase <-> Enzyme-ferric Fe(III) heme-Fluorotryptophan complex (SABIO-RK)